Reaction: H(+) [side 1] + ADP [side 1] + Ferrichrome [side 1] + phosphate [side 1] = ATP [side 1] + Ferrichrome [side 2] + H2O [side 1]
Mass and charge balanced. Transport between compartments.
Compounds:
- H(+) (MNXM1; mnx:PROTON), H, charge 1, SMILES [H+]
- ADP (MNXM40333; chebi:456216), C10H12N5O10P2, charge -3, SMILES NC1=NC=NC2=C1N=CN2[C@@H]1O[C@H](COP(=O)([O-])OP(=O)([O-])[O-])[C@@H](O)[C@H]1O
- Ferrichrome (MNXM733434; biggM:fecrm), C27H42FeN9O12, charge 0, SMILES CC1=[O+][Fe-3]2345ON1CCC[C@@H]1NC(=O)CNC(=O)CNC(=O)CNC(=O)[C@H](CCCN(O2)C(C)=[O+]3)NC(=O)[C@H](CCCN(O4)C(C)=[O+]5)NC1=O
- phosphate (MNXM9; chebi:43474), HO4P, charge -2, SMILES [H]OP(=O)([O-])[O-]
- ATP (MNXM3; chebi:30616), C10H12N5O13P3, charge -4, SMILES NC1=NC=NC2=C1N=CN2[C@@H]1O[C@H](COP(=O)([O-])OP(=O)([O-])OP(=O)([O-])[O-])[C@@H](O)[C@H]1O
- H2O (WATER; mnx:WATER), H2O, charge 0, SMILES [H]O[H]

The same reaction in each source database:
- BiGG: ADP C10H12N5O10P2 [cytosol] + Ferrichrome [cytosol] + H+ [cytosol] + Phosphate [cytosol] = ATP C10H12N5O13P3 [cytosol] + H2O H2O [cytosol] + Ferrichrome [extracellular]
- BiGG: ADP C10H12N5O10P2 [cytosol] + Ferrichrome [cytosol] + H+ [cytosol] + Phosphate [cytosol] = ATP C10H12N5O13P3 [cytosol] + H2O H2O [cytosol] + Ferrichrome [periplasm]

Names: Ferrichrome ABC transport; Ferrichrome transport via ABC system (periplasm)
EC numbers: 3.6.3.34 (Transferred entry: 7.2.2.16)
Source identifiers: BiGG FECRMabc, BiGG FECRMabcpp
MetaNetX MNXR153566
